Purine metabolism in S
Yeast AMP Pathway Genes Respond to Adenine through Regulated Synthesis of a Metabolic Intermediate. Karine Rébora, et al. Mol Cell Biol. 2001 Dec;21(23):7901-7912. PMC99957, F1

Schematic representation of purine metabolism in S. cerevisiae. Abbreviations: AIR, 5′-phosphoribosylaminoimidazole; CAIR, 5′-phosphoribosylaminoimidazole carboxylate; FAICAR, 5′-phosphoribosyl 4-carboxamide-5-formaminoimidazole; FGAM, 5′-phosphoribosyl-N-formylglycinamidine; FGAR, 5′-phosphoribosyl-N-formylglycinamide; GAR, 5′-phosphoribosylglycinamide; IMP, inosine 5′-monophosphate; PRA, 5-phosphoribosylamine; PRPP, 5-phosphoribosyl-1-pyrophosphate; SAMP, adenylosuccinate; XMP, xanthosine 5′-monophosphate. Gene names are italicized, and corresponding enzymatic activities of the IMP biosynthesis pathway are indicated. For simplicity, nucleosides are not represented.

Automatic matches of the figure's words to Homo sapiens gene names (unchecked): WDTC1, MFAP1, FAS, NT5C2, PPAT, GUK1, CDH17, BRAP, S100A6, EMP2
